Jagged1 functions downstream of Twist1 in the specification of the coronal suture and the formation of a boundary between osteogenic and non-osteogenic cells
Jagged1 functions downstream of Twist1 in the specification of the coronal suture and the formation of a boundary between osteogenic and non-osteogenic cells. Hai-Yun Yen, et al. Dev Biol. ;347(2):258-270. PMC3210079, F8

The present findings, together with our previous results on an interaction between Twist1 and EphA4 (), place Twist1 at the top of a regulatory hierarchy, controlling two independent pathways, Jagged1/Notch and ephrinA-EphA. Twist1 positively regulates Jagged1 in sutural mesenchyme. Jagged1 represses Notch2. Jagged1/Notch functions in the initial specification of sutural cells and in the boundary between the osteogenic and non-osteogenic compartments in the coronal suture. Jagged1 is also required to exclude β-catenin, P-Smad1/5/8, and P-Erk1/2 from sutural cells. Twist1 is required for the expression of EphA4 and ephrinA2 in the ectocranial mesenchyme (). EphrinA-EphA signaling, functioning through the RTK pathway, controls the guidance of osteogenic cells along the ectocranial mesenchyme to their destinations in the developing frontal and parietal bones. A failure of this process results in mis-migration of osteogenic precursor cells into the coronal suture. Heterozygous loss of Twist1 function results in downregulation of both EphA4 and Jagged1 and consequent changes in osteogenic precursor migration and the osteogenic-non-osteogenic boundary in the coronal suture. Genetic combinations of EphA4-/- or Jagged1+/- with Twist1+/- exacerbate these defects, as expected. Jagged1 and EphA4 do not influence each other's activity. Thus the Notch and ephrinA-EphA pathways act in parallel downstream of Twist1.

Automatic matches of the figure's words to Homo sapiens gene names (unchecked): TWIST1, EPHA4, NOTCH2, HES1, CTNNB1, SMAD1, SMAD3
Automatic matches of the figure's words to Mus musculus gene names (unchecked): Twist1, Epha4, Notch2, Hes1, Ctnnb1, Smad1, Smad3
